ATP synthase subunit 9, mitochondrial (ATP9, Q0130, UniProt P61829); also called Lipid-binding protein, Oligomycin resistance protein 1

Organism: Saccharomyces cerevisiae S288C
Location: Mitochondrion membrane; Multi-pass membrane protein (Potential)
General function: Energy production and conversion
Specific function: Mitochondrial membrane ATP synthase (F(1)F(0) ATP synthase or Complex V) produces ATP from ADP in the presence of a proton gradient across the membrane which is generated by electron transport complexes of the respiratory chain. F-type ATPases consist of two structural domains, F(1) - containing the extramembraneous catalytic core and F(0) - containing the membrane proton channel, linked together by a central stalk and a peripheral stalk. During catalysis, ATP synthesis in the catalytic domain of F(1) is coupled via a rotary mechanism of the central stalk subunits to proton translocation. Part of the complex F(0) domain. A homomeric c-ring of probably 10 subunits is part of the complex rotary element

Gene Ontology
Component: proton-transporting two-sector ATPase complex, proton-transporting domain; proton-transporting ATP synthase complex, coupling factor F(o); macromolecular complex; protein complex
Function: monovalent inorganic cation transmembrane transporter activity; hydrogen ion transmembrane transporter activity; transporter activity; transmembrane transporter activity; substrate-specific transmembrane transporter activity; ion transmembrane transporter activity; cation transmembrane transporter activity; inorganic cation transmembrane transporter activity
Process: nitrogen compound metabolic process; cellular nitrogen compound metabolic process; nucleobase, nucleoside, nucleotide and nucleic acid metabolic process; nucleobase, nucleoside and nucleotide metabolic process; nucleoside phosphate metabolic process; nucleotide metabolic process; purine nucleotide metabolic process; purine nucleotide biosynthetic process; metabolic process; purine nucleoside triphosphate biosynthetic process; purine ribonucleoside triphosphate biosynthetic process; ATP biosynthetic process; ATP synthesis coupled proton transport

References
PMID 156363, PMID 155696, PMID 2860638, PMID 9872396, PMID 2894987, PMID 10576729